WHOLE_PLANT
Arabidopsis thaliana, PlantGSEA

PO:0000003 whole plant

Authors: TAIR workers
Collection: PO

Genes (236):
CERK1, TAP46, LUG, NAP1;2, RACK1C_AT, MYC4, NMT1, PBRP, GI, SNRK2.3, NAP1;1, TERT, SNAP33, ERS2, SKIP, ATSK12, MIR396a, FUT4, NAP1;4, CUC1, VCS, PHT1;9, ARP6, SRFR1, CML23,
SCP2, DTX35, FLS3, AMP1, EP3, ERS1, OXS3, RBOHA, NHX3, TAG1, LLG1, MIR393a, SWN, LLG3, ABA4, RPN5B, SIZ1, HMG1, BAS1, ATARCA, LAC11, ABO3, ECT1, FEI1, RCD1,
SDHAF2, ANTR2, NADP-ME4, CAM2, GGT4, RACK1B_AT, MAP70-4, TCTP, EMB2107, EMB2729, BRI1, FLS5, ABIL4, PME3, FUT10, ROPGEF11, MIPS3, ABIL1, SIGF, MIPS1, GIP1, TCH2, BGAL12, PSY1R, HCHIB,
AT5G11710, BIN2, SYN1, GIP2, NAP1;3, RABA2c, SYTA, RRP41L, SHA1, BGAL1, DGL, SUMO2, BAK1, MST1, RDR1, MIR398a, J3, PHT4;1, ATDAD1, IRX12, FKF1, HB5, TSD2, LEW3, BRK1,
EMF1, NIC1, ABIL2, MIR393b, SK13, EID1, LAC2, SRX, WLIM1, PIMT1, LAC10, MYB59, MEE5, MAP70-2, GK-1, SCE1, SIR, ANT1, ZAT, GLY3, AT2G18910, WLIM2a, ACHT2, MIPS2, ARASP,
ETR2, SK32, ALDH12A1, MIR394a, MYC3, SK42, DRG1, AT2G32040, BGAL5, SAE1B, HD1, TNO1, CCA1, EIN4, CCR1, ZF1, BRCA1, FUT3, HDA6, IPT2, ESD4, LAC5, NCRK, ACC2, ATJ6,
GFA2, GLB3, GG1, AGK2, MAP70-5, TTN5, NG1, MAML-4, FUT2, NTF2A, SCO2, MAP70-3, WLIM2b, TRH1, IMS1, eIF6A, NP1, SBE2.2, NADP-ME2, SGS3, ABF2, CPR1, SK 11, CPL2, FEI2,
MAP70-1, LOS2, SNRK2.2, MIR396b, AGO1, SIAR1, SUMO1, MIR394b, SK10, GSK1, SOS4, RNS2, PP2A-1, HAL3A, NOV, SKdZeta, VAMP727, PHT4;6, ALL1, RABA2D, ETR1, UBQ6, GLIP2, RTL2, UPS4,
Tudor2, FTSH1, HD2C, BZIP60, DREB26, ACC1, NTF2B, PAB6, HWS, PSB29, AGP17, ECB2, XPB1, GN, SK41, XPB2, ATRZ-1A, VAR1, MIR398c, ALPHA DOX2, WDL1, RH36, LLG2, AHP2, MIR398b,
LCL1, WAT1, SAE2, LAC17, ABIL3, ITN1, BGAL4, LAC12, CBL3, GDC1, HDR
